EC 2.4.1.14: sucrose-phosphate synthase (BRENDA) (part 3 of 4)

Protein in Solanum tuberosum: potato [Murata 1972]; studied in [Pattanayak 1999, Lutfiyya 2007]; sps (B2ZSP7) (six Indian potato cultivars namely Kufri Chipsona-1, Kufri Chipsona-2, Kufri Chandramukhi, Kufri Jyoti, Kufri Ashoka, and Kufri Pukhraj, gene KC-SPS1) [Taneja 2014]
Natural substrates and products in Solanum tuberosum: UDP-alpha-D-glucose + D-fructose 6-phosphate -> UDP + sucrose 6-phosphate (catalyzes the penultimate step of sucrose synthesis) [Murata 1972, Pattanayak 1999]; UDP-glucose + D-fructose 6-phosphate -> UDP + sucrose 6F-phosphate [Taneja 2014]
Substrates and products in Solanum tuberosum: UDP-alpha-D-glucose + D-fructose 6-phosphate -> UDP + sucrose 6-phosphate [Murata 1972]; UDP-alpha-D-glucose + D-fructose 6-phosphate <=> UDP + sucrose 6-phosphate [Pattanayak 1999]
Metals and ions in Solanum tuberosum: Mg2+ (stimulates enzyme activity) [Murata 1972]; Mn2+ (stimulates enzyme activity) [Murata 1972]
Activators (+) in Solanum tuberosum: Mg2+ (stimulates enzyme activity) [Murata 1972]; Mn2+ (stimulates enzyme activity) [Murata 1972]
KM in Solanum tuberosum: 2.5 mM for UDP-glucose [Murata 1972]
Specific activity in Solanum tuberosum: enzyme activities in different cultivars and tissues, overview [Taneja 2014]
Function in Solanum tuberosum: metabolism (the enzyme SPS is encoded by different gene families. SPS exists in multiple forms which show differential distributions and functional specializations in the plant tissues. SPS activity is highly regulated by hierarchy of mechanisms including transcriptional control) [Taneja 2014]; most of the potato cultivars are autotetraploid (2n = 4x = 48), highly heterozygous, and show high level of DNA polymorphism in its genome. Natural allelic variations are also common in potato genes [Taneja 2014]; physiological function (sucrose-phosphate synthase refers to a key enzyme in sucrose biosynthesis in both photosynthetic and nonphotosynthetic tissues of plants) [Taneja 2014]
Source tissue in Solanum tuberosum: tuber [Murata 1972, Pattanayak 1999, Taneja 2014]; leaf [Taneja 2014]; tissue specific semi-quantitative RT-PCR enzyme expression analysis [Taneja 2014]
Subunits in Solanum tuberosum: x * 118500, about, sequence calculation, x * 120000, SDS-PAGE [Taneja 2014]; protein motifs in the secondary structure, overview [Taneja 2014]
Molecular weight in Solanum tuberosum: 118500 Da (x * 118500, about, sequence calculation, x * 120000, SDS-PAGE) [Taneja 2014]; 120000 Da (x * 118500, about, sequence calculation, x * 120000, SDS-PAGE) [Taneja 2014]
pI in Solanum tuberosum: 5.97 (sequence calculation) [Taneja 2014]
Cloning in Solanum tuberosum: gene KC-SPS1, DNA and amino acid sequence determination and analysis, sequence comparisons, phylogenetic tree [Taneja 2014]
Purification in Solanum tuberosum: partial [Murata 1972]
Names used in Solanum tuberosum: SPS [Lutfiyya 2007, Taneja 2014]; SPS A [Taneja 2014]

Protein in Cucumis sativus: studied in [Hu 2009]; sps (K9K7W5) [Li 2018]
Natural substrates and products in Cucumis sativus: UDP-alpha-D-glucose + D-fructose 6-phosphate -> UDP + sucrose 6-phosphate [Li 2018]
Activators (+) in Cucumis sativus: increase of enzyme activity in leaves during earlier stages of fruit development until 12 days after anthesis, increase of enzyme activity in mesocarp tissue until day 8 after anthesis [Hu 2009]
Specific activity in Cucumis sativus: 0.003 µmol/min/mg (value about, mesocarp tissue, day of anthesis) [Hu 2009]; 0.0067 µmol/min/mg (value about, mesocarp tissue, 2 days before anthesis) [Hu 2009]; 0.01 µmol/min/mg (value about, mesocarp tissue, 20 days after anthesis) [Hu 2009]; 0.01167 µmol/min/mg (value about, leaf, 20 days after anthesis) [Hu 2009]; 0.013 µmol/min/mg (value about, mesocarp tissue, 16 days after anthesis) [Hu 2009]; 0.013 µmol/min/mg (value about, mesocarp tissue, 4 days after anthesis) [Hu 2009]; 0.015 µmol/min/mg (value about, leaf, 2 days before anthesis) [Hu 2009]; 0.0167 µmol/min/mg (value about, leaf, 16 days after anthesis) [Hu 2009]; 0.0167 µmol/min/mg (value about, leaf, day of anthesis) [Hu 2009]; 0.0167 µmol/min/mg (value about, mesocarp tissue, 8 days and 12 days after anthesis) [Hu 2009]; 0.023 µmol/min/mg (value about, leaf, 12 days after anthesis) [Hu 2009]; 0.025 µmol/min/mg (value about, leaf, 4 days after anthesis) [Hu 2009]; 0.03 µmol/min/mg (value about, leaf, 8 days after anthesis) [Hu 2009]
Function in Cucumis sativus: malfunction (suppression of isoform SPS4 promotes carbon metabolism to accumulate starch) [Li 2018]; physiological function (overexpression of isoform SPS4 can lead to carbon metabolism prioritizing sugar transport in cucumber) [Li 2018]
Source tissue in Cucumis sativus: fruit [Hu 2009]; leaf (mature) [Hu 2009]; phloem [Hu 2009]; mesophyll cell [Li 2018]
Cloning in Cucumis sativus: expressed in Nicotiana tabaccum cultivar Yunyan 85 [Li 2018]
Names used in Cucumis sativus: SPS [Hu 2009]; sucrose phosphate synthase [Hu 2009]; SPS4 [Li 2018]; sucrose phosphate synthase 4 [Li 2018]

Protein in Methylobacillus flagellatus: Mfla_2610 (Q1GY13) [But 2013]
Natural substrates and products in Methylobacillus flagellatus: a bifunctional sucrose phosphate synthase/phosphatase (SPS/SPP) [But 2013]; UDP-glucose + D-fructose 6-phosphate <=> UDP + sucrose 6F-phosphate [But 2013]
Substrates and products in Methylobacillus flagellatus: UDP + sucrose 6F-phosphate <=> UDP-glucose + D-fructose 6-phosphate [But 2013]
Metals and ions in Methylobacillus flagellatus: Mg2+ (dependent on, optimal at 17.5 mM) [But 2013]; NaCl (activates, best at 2%) [But 2013]
Activators (+) in Methylobacillus flagellatus: ATP [But 2013]; D-fructose 1,6-bisphosphate [But 2013]
Inhibitors (-) in Methylobacillus flagellatus: AMP [But 2013]; D-Fructose 1-phosphate (slight inhibition) [But 2013]; D-glucose 6-phosphate [But 2013]; D-ribose 5-phosphate [But 2013]; poor effect by fructose and sucrose [But 2013]; phosphate (slight inhibition) [But 2013]
KM in Methylobacillus flagellatus: 0.19 mM for sucrose 6F-phosphate (pH 6.5, 45°C, recombinant His6-tagged enzyme) [But 2013]; 1.2 mM for D-fructose 6-phosphate (pH 6.5, 45°C, recombinant His6-tagged enzyme) [But 2013]; 1.3 mM for UDP-glucose (pH 6.5, 45°C, recombinant His6-tagged enzyme, in presence of fructose 1,6-bisphosphate) [But 2013]
Subunits in Methylobacillus flagellatus: homotetramer (4 * 84132, sequence calculation) [But 2013]
Molecular weight in Methylobacillus flagellatus: 84132 Da (4 * 84132, sequence calculation) [But 2013]; 336000 Da (gel filtration) [But 2013]
pH optimum in Methylobacillus flagellatus: 6.5 [But 2013]
Temperature optimum in Methylobacillus flagellatus: 45 °C [But 2013]
Cloning in Methylobacillus flagellatus: gene sps, sequence comparisons, phylogenetic analysis, recombinant expression of His6-tagged enzyme in Escherichia coli [But 2013]
Purification in Methylobacillus flagellatus: recombinant His6-tagged enzyme from Escherichia coli by nickel affinity chromatography to homogeneity [But 2013]
Names used in Methylobacillus flagellatus: SPS [But 2013]

Protein in Synechocystis sp.: PCC 6803 [Lunn 2003]; studied in [Lutfiyya 2007]
Natural substrates and products in Synechocystis sp.: UDP-alpha-D-glucose + D-fructose 6-phosphate -> UDP + sucrose 6-phosphate [Lunn 2003]
Substrates and products in Synechocystis sp.: ADP-glucose + D-fructose 6-phosphate -> ADP + sucrose 6-phosphate [Lunn 2003]; GDP-glucose + D-fructose 6-phosphate -> GDP + sucrose 6-phosphate [Lunn 2003]
Activators (+) in Synechocystis sp.: recombinant enzyme expressed in Escherichia coli is not activated by glucose 6-phosphate [Lunn 2003]
Inhibitors (-) in Synechocystis sp.: the Synechocystis sps gene is introduced into tobacco, rice and tomato under the control of constitutive promoters. The Synechocystis SPS protein is expressed at high level. However SPS activities and carbon partitioning in leaves from transgenic and wild-type plants are not significantly different. The purified enzymes have full catalytic activity. It is proposed that some other protein in plant cells binds to the Synechocystis SPS resulting in inhibition of the enzyme [Lunn 2003]
KM in Synechocystis sp.: 0.2 mM for D-fructose 6-phosphate (pH 8.0, cosubstrate: UDP-glucose, enzyme expressed in Escherichia coli) [Lunn 2003]; 0.3 mM for D-fructose 6-phosphate (pH 8.0, cosubstrate: UDP-glucose, enzyme expressed in Nicotiana tabacum) [Lunn 2003]; 1.5 mM for GDP-glucose (pH 8.0, enzyme expressed in Escherichia coli) [Lunn 2003]; 1.8 mM for UDP-glucose (pH 8.0, enzyme expressed in Nicotiana tabacum) [Lunn 2003]; 2 mM for ADP-glucose (pH 8.0, enzyme expressed in Nicotiana tabacum) [Lunn 2003]; 2.2 mM for UDP-glucose (pH 8.0, enzyme expressed in Escherichia coli) [Lunn 2003]; 2.4 mM for GDP-glucose (pH 8.0, enzyme expressed in Nicotiana tabacum) [Lunn 2003]; 2.7 mM for ADP-glucose (pH 8.0, enzyme expressed in Escherichia coli) [Lunn 2003]
Subunits in Synechocystis sp.: x * 82000, SDS-PAGE [Lunn 2003]
Molecular weight in Synechocystis sp.: 82000 Da (x * 82000, SDS-PAGE) [Lunn 2003]
pH optimum in Synechocystis sp.: 8.5 (recombinant enzyme expressed in Escherichia coli) [Lunn 2003]
Cloning in Synechocystis sp.: expression in Escherichia coli. The Synechocystis sps gene is introduced into tobacco, rice and tomato under the control of constitutive promoters. The Synechocystis SPS protein is expressed at high level. However SPS activities and carbon partitioning in leaves from transgenic and wild-type plants are not significantly different. The purified enzymes have full catalytic activity. It is proposed that some other protein in plant cells binds to the Synechocystis SPS resulting in inhibition of the enzyme [Lunn 2003]
Purification in Synechocystis sp.: transgenic SPS from tobacco and rice [Lunn 2003]
Names used in Synechocystis sp.: SPS [Lutfiyya 2007]

Protein in Oryza sativa Japonica Group: SPS2 (B7F7B9), SPS1 (Q0JGK4), SPS5 (Q53JI9), SPS3 (Q67WN8), SPS4 (Q6ZHZ1) (SPS2 (B7F7B9): SPS2; subsp. japonica; SPS1 (Q0JGK4): SPS1; subsp. japonica; SPS5 (Q53JI9): SPS11; subsp. japonica; SPS3 (Q67WN8): SPS6; subsp. japonica; SPS4 (Q6ZHZ1): SPS8; subsp. japonica) [Okamura 2011]
Natural substrates and products in Oryza sativa Japonica Group: UDP-alpha-D-glucose + D-fructose 6-phosphate -> UDP + sucrose 6-phosphate [Okamura 2011]
Metals and ions in Oryza sativa Japonica Group: Mg2+ (required) [Okamura 2011]
Function in Oryza sativa Japonica Group: expression of all the SPS genes, particularly that of SPS1 and SPS11, tends to be higher at night when the activation state of the SPS proteins is low, and the mRNA levels of SPS1 and SPS6 are negatively correlated with sucrose content. The temporal patterns of SPS gene expression and sugar content under continuous light conditions suggest the involvement of endogenous rhythm and/or sucrose sensing in the transcriptional regulation of SPS genes, overview [Okamura 2011]
Source tissue in Oryza sativa Japonica Group: leaf [Okamura 2011]; tissue specificity and diurnal change in gene expression of the sucrose phosphate synthase gene family, overview. Isozyme comparison: gene SPS1 is preferentially expressed in source tissues, whereas genes SPS2, SPS6, and SPS8 are expressed equally in source and sink tissues, mRNA levels of SPS1, SPS8, and SPS11 are considerably higher in seeds than in shoots and roots [Okamura 2011]; root [Okamura 2011]; seed [Okamura 2011]; shoot [Okamura 2011]
pH optimum in Oryza sativa Japonica Group: 7.5 (assay at) [Okamura 2011]
Cloning in Oryza sativa Japonica Group: gene SPS1, phylogenetic tree of the SPS gene family, quantitative expression analysis by real-time RT-PCR analysis [Okamura 2011]; gene SPS11, phylogenetic tree of the SPS gene family, quantitative expression analysis by real-time RT-PCR analysis [Okamura 2011]; gene SPS2, phylogenetic tree of the SPS gene family, quantitative expression analysis by real-time RT-PCR analysis [Okamura 2011]; gene SPS6, phylogenetic tree of the SPS gene family, quantitative expression analysis by real-time RT-PCR analysis [Okamura 2011]; gene SPS8, phylogenetic tree of the SPS gene family, quantitative expression analysis by real-time RT-PCR analysis [Okamura 2011]
Names used in Oryza sativa Japonica Group: SPS [Okamura 2011]; SPS1 [Okamura 2011]; SPS11 [Okamura 2011]; Sps2 [Okamura 2011]; SPS6 [Okamura 2011]; SPS8 [Okamura 2011]

Protein in Anabaena sp.: studied in [Porchia 1996]
Natural substrates and products in Anabaena sp.: UDP-alpha-D-glucose + D-fructose 6-phosphate -> UDP + sucrose 6-phosphate (catalyzes the penultimate step of sucrose synthesis) [Porchia 1996]
Substrates and products in Anabaena sp.: ADP-glucose + D-fructose 6-phosphate -> ADP + sucrose 6-phosphate (only SPS-I) [Porchia 1996]; GDP-glucose + D-fructose 6-phosphate -> GDP + sucrose 6-phosphate (only SPS-I) [Porchia 1996]; UDP-alpha-D-glucose + D-fructose 6-phosphate -> UDP + sucrose 6-phosphate [Porchia 1996]
Activators (+) in Anabaena sp.: Mg2+ (required) [Porchia 1996]; Mn2+ (required) [Porchia 1996]
Inhibitors (-) in Anabaena sp.: EDTA (complete inhibition, can be restored by addition of Mg2+ or Mn2+) [Porchia 1996]
KM in Anabaena sp.: 0.8 mM for D-fructose 6-phosphate (SPS-I) [Porchia 1996]; 1.1 mM for D-fructose 6-phosphate (SPS-II) [Porchia 1996]; 1.3 mM for UDP-glucose (SPS-I) [Porchia 1996]; 4.3 mM for UDP-glucose (SPS-II) [Porchia 1996]
Specific activity in Anabaena sp.: 0.04 µmol/min/mg (purified SPS-I) [Porchia 1996]; 0.25 µmol/min/mg (purified SPS-II) [Porchia 1996]
Subunits in Anabaena sp.: monomer (1 * 46000, gel filtration) [Porchia 1996]
Molecular weight in Anabaena sp.: 46000 Da (gel filtration) [Porchia 1996]
Purification in Anabaena sp.: partial, two forms of the enzyme identified, enzyme becomes extremely unstable during the course of purification [Porchia 1996]
Names used in Anabaena sp.: two forms of enzyme identified, SPS-I and SPS-II differ in substrate specificity [Porchia 1996]

Protein in Pisum sativum: studied in [Lunn 1990]
Natural substrates and products in Pisum sativum: UDP-alpha-D-glucose + D-fructose 6-phosphate -> UDP + sucrose 6-phosphate (catalyzes the penultimate step of sucrose synthesis) [Lunn 1990]
Substrates and products in Pisum sativum: UDP-alpha-D-glucose + D-fructose 6-phosphate -> UDP + sucrose 6-phosphate [Lunn 1990]
Metals and ions in Pisum sativum: Mg2+ (stimulates enzyme activity) [Lunn 1990]
Activators (+) in Pisum sativum: D-fructose-1,6-diphosphate [Lunn 1990]; glucose-6-phosphate [Lunn 1990]; Mg2+ (stimulates enzyme activity) [Lunn 1990]
Inhibitors (-) in Pisum sativum: phosphate [Lunn 1990]; UDP [Lunn 1990]
KM in Pisum sativum: 0.8 mM for D-fructose 6-phosphate (in presence of 5 mM glucose 6-phosphate) [Lunn 1990]; 2.4 mM for UDP-glucose [Lunn 1990]; 3 mM for D-fructose 6-phosphate (in presence of 0.5 mM glucose 6-phosphate) [Lunn 1990]
Specific activity in Pisum sativum: 4.22 µmol/min/mg (purified enzyme) [Lunn 1990]
Source tissue in Pisum sativum: seed (germinated) [Lunn 1990]
Molecular weight in Pisum sativum: 456000 Da (gel filtration) [Lunn 1990]
pH optimum in Pisum sativum: 7 [Lunn 1990]

Protein in Beta vulgaris: studied in [Pavlinova 2002, Pattanayak 1999, Lutfiyya 2007]; sugar beet [Walker 1989]; cv. Uladovskaya odnosemyannaya 35 [Sakalo 2004]
Natural substrates and products in Beta vulgaris: UDP-alpha-D-glucose + D-fructose 6-phosphate -> UDP + sucrose 6-phosphate (catalyzes the penultimate step of sucrose synthesis) [Pavlinova 2002, Walker 1989, Pattanayak 1999]
Substrates and products in Beta vulgaris: UDP-alpha-D-glucose + D-fructose 6-phosphate -> UDP + sucrose 6-phosphate [Pavlinova 2002, Walker 1989]; UDP-alpha-D-glucose + D-fructose 6-phosphate <=> UDP + sucrose 6-phosphate [Pattanayak 1999]
Activators (+) in Beta vulgaris: light [Pavlinova 2002]; D-glucose [Pattanayak 1999]; benzyladenine (the phytohormone increases the specific activity of the enzyme practically during the entire growing period, except for the youngest leaves) [Sakalo 2004]; gibberellic acid (the phytohormone increases the specific activity of the enzyme practically during the entire growing period, except for the youngest leaves) [Sakalo 2004]; IAA (the phytohormone increases specific activity of the enzyme practically during the entire growing period, except for the youngest leaves) [Sakalo 2004]
Source tissue in Beta vulgaris: leaf (highest activity in terminal stage of leaf development, 105 days) [Pavlinova 2002]; leaf [Walker 1989, Pattanayak 1999, Sakalo 2004]
Names used in Beta vulgaris: SPS [Lutfiyya 2007]

Protein in Prunus humilis: Chinese dwarf cherry, cultivar Nongda No.4 [Wang 2017]
Natural substrates and products in Prunus humilis: UDP-alpha-D-glucose + D-fructose 6-phosphate -> UDP + sucrose 6-phosphate [Wang 2017]
Metals and ions in Prunus humilis: Mg2+ (15 mM used in assay conditions) [Wang 2017]
Expression in Prunus humilis: up-regulated (enzyme transcription is at its highest level during the late stage of fruit ripening (131 days after anthesis)) [Wang 2017]
Source tissue in Prunus humilis: flower [Wang 2017]; fruit (highest expression in mature fruit) [Wang 2017]; leaf [Wang 2017]; root [Wang 2017]; stem (lowest expression) [Wang 2017]
Subunits in Prunus humilis: x * 118000, calculated from amino acid sequence [Wang 2017]
pI in Prunus humilis: 6.1 (calculated from amino acid sequence) [Wang 2017]
Cloning in Prunus humilis: expressed in Escherichia coli BL21(DE3) cells and Nicotiana tabacum [Wang 2017]
Names used in Prunus humilis: SPS1 [Wang 2017]; sucrose phosphate synthase [Wang 2017]

Protein in Hordeum vulgare: barley [Murata 1972]; studied in [Walker 1989, Lutfiyya 2007]
Natural substrates and products in Hordeum vulgare: UDP-alpha-D-glucose + D-fructose 6-phosphate -> UDP + sucrose 6-phosphate (catalyzes the penultimate step of sucrose synthesis) [Murata 1972, Walker 1989]
Substrates and products in Hordeum vulgare: UDP-alpha-D-glucose + D-fructose 6-phosphate -> UDP + sucrose 6-phosphate [Murata 1972, Walker 1989]
Metals and ions in Hordeum vulgare: Mg2+ (inhibitory) [Murata 1972]; Mn2+ (inhibitory) [Murata 1972]
Inhibitors (-) in Hordeum vulgare: Mg2+ [Murata 1972]; Mn2+ [Murata 1972]
KM in Hordeum vulgare: 2.7 mM for UDP-glucose [Murata 1972]
Source tissue in Hordeum vulgare: leaf [Murata 1972, Walker 1989]
pH optimum in Hordeum vulgare: 6.5 (broad optimum) [Murata 1972]
pH range in Hordeum vulgare: 4.5-9 (very low activity at pH 4.5) [Murata 1972]
Names used in Hordeum vulgare: SPS [Lutfiyya 2007]

Protein in Dunaliella tertiolecta: studied in [Müller 1978a, Müller 1978b]
Natural substrates and products in Dunaliella tertiolecta: UDP-alpha-D-glucose + D-fructose 6-phosphate -> UDP + sucrose 6-phosphate (catalyzes the penultimate step of sucrose synthesis) [Müller 1978a, Müller 1978b]
Substrates and products in Dunaliella tertiolecta: UDP-alpha-D-glucose + D-fructose 6-phosphate -> UDP + sucrose 6-phosphate [Müller 1978a, Müller 1978b]
Activators (+) in Dunaliella tertiolecta: phosphate (stimulating at low concentration particularly at high fructose-6-phosphate concentrations) [Müller 1978a]
Inhibitors (-) in Dunaliella tertiolecta: NaCl (10% of activity remaining above 0.2 M) [Müller 1978a]; phosphate (inhibitory above 4 mM) [Müller 1978a]
KM in Dunaliella tertiolecta: 4.2 mM for UDP-glucose [Müller 1978a]
Specific activity in Dunaliella tertiolecta: 0.0025 µmol/min/mg (Vmax in vivo) [Müller 1978b]
Localisation in Dunaliella tertiolecta: cytoplasm [Müller 1978b]
Temperature optimum in Dunaliella tertiolecta: 45 °C [Müller 1978a]
Temperature range in Dunaliella tertiolecta: 25-55 °C (50% of activity at 55°C) [Müller 1978a]
Purification in Dunaliella tertiolecta: partial [Müller 1978a]

Protein in Glycine max: soybean [Kerr 1987]; studied in [Walker 1989, Pattanayak 1999]
Natural substrates and products in Glycine max: UDP-alpha-D-glucose + D-fructose 6-phosphate -> UDP + sucrose 6-phosphate (catalyzes the penultimate step of sucrose synthesis) [Kerr 1987, Walker 1989, Pattanayak 1999]
Substrates and products in Glycine max: UDP-alpha-D-glucose + D-fructose 6-phosphate -> UDP + sucrose 6-phosphate [Kerr 1987, Walker 1989]; UDP-alpha-D-glucose + D-fructose 6-phosphate <=> UDP + sucrose 6-phosphate [Pattanayak 1999]
Activators (+) in Glycine max: glucose-6-phosphate (two enzyme species differ in their degree of activation) [Kerr 1987]; glucose-6-phosphate (little effect) [Pattanayak 1999]
Inhibitors (-) in Glycine max: phosphate (little effect) [Pattanayak 1999]
Source tissue in Glycine max: leaf [Kerr 1987, Walker 1989, Pattanayak 1999]
Purification in Glycine max: two forms of the enzyme identified [Kerr 1987]
Names used in Glycine max: two forms of enzyme identified, that differ in regulatory properties and stability [Kerr 1987]

Protein in Musa x paradisiaca: studied in [Choudhury 2009]
Specific activity in Musa x paradisiaca: enzyme activity in banana pulp during fruit ripening, overview [Choudhury 2009]
Expression in Musa x paradisiaca: up-regulated (ethylene treatment differentially stimulates SPS gene expression, a reverse GCCbox, ACCGCCG, ethylene responsive element is located within the SPS promoters of the three cultivars) [Choudhury 2009]
Source tissue in Musa x paradisiaca: fruit [Choudhury 2009]; fruit pulp [Choudhury 2009]; differential pattern of starch degradation and sucrose synthesis during ripening in banana cultivars. SPS activity during postharvest ripening correlates with the differential sucrose metabolism pattern in three cultivars [Choudhury 2009]
pH optimum in Musa x paradisiaca: 7.5 (assay at) [Choudhury 2009]
Temperature optimum in Musa x paradisiaca: 25 °C (assay at) [Choudhury 2009]
Cloning in Musa x paradisiaca: gene SPS, cloning of SPS promoter region [Choudhury 2009]
Names used in Musa x paradisiaca: SPS [Choudhury 2009]; sucrose phosphate synthase [Choudhury 2009]

Protein in Solanum lycopersicum: studied in [Lutfiyya 2007]; sps (Q9FXK8) (cv. Micro-Tom, a low sucrose-accumulating cultivar) [Wang 2014]
Natural substrates and products in Solanum lycopersicum: UDP-glucose + D-fructose 6-phosphate -> UDP + sucrose 6F-phosphate [Wang 2014]
Function in Solanum lycopersicum: metabolism (relationship between the contents of carbohydrate and sucrose-metabolizing enzymes activities, overview) [Wang 2014]
Expression in Solanum lycopersicum: no significant correlation exists between the relative expression of sps and protein 14-3-3 [Wang 2014]
Source tissue in Solanum lycopersicum: fruit [Wang 2014]
Cloning in Solanum lycopersicum: gene sps, quantitative expression analysis by RT-PCR [Wang 2014]
Purification in Solanum lycopersicum: native enzyme partially from plant tissue by ammonium sulfate fractionation and dialysis [Wang 2014]
Names used in Solanum lycopersicum: SPS [Lutfiyya 2007, Wang 2014]

Protein in Populus alba x Populus grandidentata: gene SPS [Park 2009]
Natural substrates and products in Populus alba x Populus grandidentata: UDP-glucose + D-fructose 6-phosphate -> UDP + sucrose 6F-phosphate [Park 2009]
Specific activity in Populus alba x Populus grandidentata: sucrose concentrations in wild-type and transgenic plant leaves, overview [Park 2009]
Function in Populus alba x Populus grandidentata: physiological function (SPS plays a crucial role in carbohydrate metabolism by regulating the partitioning of carbon between starch production and carbohydrate accumulation in many physiological and developmental processes, including responses to water stress, diurnal carbohydrate allocation within plants, and fruit and flower development) [Park 2009]
Source tissue in Populus alba x Populus grandidentata: cambium [Park 2009]; leaf [Park 2009]
Variants in Populus alba x Populus grandidentata: expression of the SPS gene from Arabidosis thaliana in Populus alba x Populus grandidentata causes an altered phenotype compared to the wild-type trees with altered timing of bud flush and leaf senescence. Tree height and stem diameter are similar to the wild-type, but differences in the length of xylem fibres occur. Elevated concentrations of intracellular sucrose in both leaf and stem tissue of the transgenic trees are associated with a prolonged onset of senescence and an advancement in bud flush in the following spring, phenotypes, overview [Park 2009]
Names used in Populus alba x Populus grandidentata: SPS [Park 2009]; sucrose phosphate synthase [Park 2009]

Protein in Brassica rapa subsp. pekinensis: Q84XS4 [Lin 2014]
Natural substrates and products in Brassica rapa subsp. pekinensis: UDP-glucose + D-fructose 6-phosphate <=> UDP + sucrose 6F-phosphate [Lin 2014]
Function in Brassica rapa subsp. pekinensis: malfunction (mutation of AtSWEET9 or nectary-expressed sucrose phosphate synthase genes leads to the loss of nectar secretion) [Lin 2014]; metabolism (sucrose phosphate synthase is a key enzyme for sucrose biosynthesis) [Lin 2014]; physiological function (the enzyme is highly expressed in nectaries, the expression is essential for nectar secretion. Sucrose is synthesized in the nectary parenchyma by the enzyme and subsequently secreted into the extracellular space via SWEET9, a nectary-specific sugar transporter. In the extracellular, sucrose is hydrolysed by an apoplasmic invertase to produce a mixture of sucrose, glucose and fructose. SWEET9 is essential for nectar production and can function as an efflux transporter) [Lin 2014]
Source tissue in Brassica rapa subsp. pekinensis: extrastaminal nectary [Lin 2014]; flower [Lin 2014]; nectary parenchyma [Lin 2014]
Names used in Brassica rapa subsp. pekinensis: SPS [Lin 2014]

Protein in Nicotiana attenuata: studied in [Lin 2014]
Natural substrates and products in Nicotiana attenuata: UDP-glucose + D-fructose 6-phosphate <=> UDP + sucrose 6F-phosphate [Lin 2014]
Function in Nicotiana attenuata: malfunction (mutation of AtSWEET9 or nectary-expressed sucrose phosphate synthase genes leads to the loss of nectar secretion) [Lin 2014]; metabolism (sucrose phosphate synthase is a key enzyme for sucrose biosynthesis) [Lin 2014]; physiological function (the enzyme is highly expressed in nectaries, the expression is essential for nectar secretion. Sucrose is synthesized in the nectary parenchyma by the enzyme and subsequently secreted into the extracellular space via SWEET9, a nectary-specific sugar transporter. In the extracellular, sucrose is hydrolysed by an apoplasmic invertase to produce a mixture of sucrose, glucose and fructose. SWEET9 is essential for nectar production and can function as an efflux transporter) [Lin 2014]
Source tissue in Nicotiana attenuata: flower [Lin 2014]; gynoecial nectary [Lin 2014]; nectary parenchyma [Lin 2014]
Names used in Nicotiana attenuata: SPS [Lin 2014]

Protein in Phaseolus vulgaris: kidney bean [Babb 2001]; L.cv. Montcalm [Prasad 2004]
Natural substrates and products in Phaseolus vulgaris: UDP-alpha-D-glucose + D-fructose 6-phosphate -> UDP + sucrose 6-phosphate (catalyzes the penultimate step of sucrose synthesis) [Babb 2001]; UDP-alpha-D-glucose + D-fructose 6-phosphate -> UDP + sucrose 6-phosphate (supports synthesis of secondary wall cellulose by releasing UDP-glucose from sucrose) [Babb 2001]; UDP-alpha-D-glucose + D-fructose 6-phosphate -> UDP + sucrose 6-phosphate (upregulation of the enzyme under elevated CO2 plus temperature) [Prasad 2004]
Substrates and products in Phaseolus vulgaris: UDP-alpha-D-glucose + D-fructose 6-phosphate <=> UDP + sucrose 6-phosphate [Babb 2001]
Source tissue in Phaseolus vulgaris: leaf [Prasad 2004]
Names used in Phaseolus vulgaris: sucrose-P synthase [Prasad 2004]

References:
[Pavlinova 2002] Pavlinova, O.A.; Balakhontsev, E.N.; Prasolova, M.F.; Turkina, M.V. Sucrose-phosphate synthase, sucrose synthase, and invertase in sugar beet leaves (2002), Russ. J. Plant Physiol., 49, 68-73.
[Murata 1972] Murata, T. Sucrose phosphate synthetase from various plant origins (1972), Agric. Biol. Chem., 36, 1877-1884.
[Müller 1978a] Müller, W.; Wegmann, K. Sucrose biosynthesis in Dunaliella II. Isolation and properties of sucrose phosphate synthetase (1978), Planta, 141, 159-163.
[Müller 1978b] Müller, W.; Wegmann, K. Sucrose biosynthesis in Dunaliella III. Regulation by a membrane change (1978), Planta, 141, 165-167.
[Kerr 1987] Kerr, P.S.; Kalt-Torres, W.; Huber, S.C. Resolution of two forms of sucrose-phosphate synthase from maize, soybean and spinach leafs (1987), Planta, 170, 515-519.
[Walker 1989] Walker, J.L.; Huber, S.C. Purification and preliminary characterization of sucrose-phosphate synthase using monoclonal antibodies (1989), Plant Physiol., 89, 518-524.
[Lunn 1990] Lunn, J.E.; Ap Rees, T. Purification and properties of sucrose-phosphate synthase from seeds of Pisum sativum (1990), Phytochemistry, 29, 1057-1063.
[Porchia 1996] Porchia, A.C.; Salerno, G.L. Sucrose biosynthesis in a prokaryotic organism: Presence of two sucrose-phosphate synthases in Anabaena with remarkable differences compared with the plant enzymes (1996), Proc. Natl. Acad. Sci. USA, 93, 13600-13604.
[Pattanayak 1999] Pattanayak, D. Higher plant sucrose-phosphate synthase: structure, function and regulation (1999), Indian J. Exp. Biol., 37, 523-529.
[Babb 2001] Babb, V.M.; Haigler, C.H. Sucrose phosphate synthase activity rises in correlation with high-rate cellulose synthesis in three heterotrophic systems (2001), Plant Physiol., 127, 1234-1242.
[Lunn 2003] Lunn, J.E.; Gillespie, V.J.; Furbank, R.T. Expression of a cyanobacterial sucrose-phosphate synthase from Synechocystis sp. PCC 6803 in transgenic plants (2003), J. Exp. Bot., 54, 223-237.
[Prasad 2004] Prasad, P.V.V.; Boote, K.J.; Vu, J.C.V.; Allen, L.H., Jr. The carbohydrate metabolism enzymes sucrose-P synthase and ADG-pyrophosphorylase in Phaseolus bean leaves are up-regulated at elevated growth carbon dioxide and temperature (2004), Plant Sci., 166, 1565-1573.
[Sakalo 2004] Sakalo, V.D.; Kurchii, V.M. Hormonal control of sucrose phosphate synthase and sucrose synthase in sugar beet (2004), Russ. J. Plant Physiol., 51, 183-188.
[Lutfiyya 2007] Lutfiyya, L.L.; Xu, N.; D’Ordine, R.L.; Morrell, J.A.; Miller, P.W.; Duff, S.M.G. Phylogenetic and expression analysis of sucrose phosphate synthase isozymes in plants (2007), J. Plant Physiol., 164, 923-933.
[Choudhury 2009] Choudhury, S.; Roy, S.; Sengupta, D. A comparative study of cultivar differences in sucrose phosphate synthase gene expression and sucrose formation during banana fruit ripening (2009), Postharvest Biol. Technol., 54, 15-24.
[Hu 2009] Hu, L.; Meng, F.; Wang, S.; Sui, X.; Li, W.; Wei, Y.; Sun, J.; Zhang, Z. Changes in carbohydrate levels and their metabolic enzymes in leaves, phloem sap and mesocarp during cucumber (Cucumis sativus L.) fruit development (2009), Sci. Hortic., 121, 131-137.
[Park 2009] Park, J.Y.; Canam, T.; Kang, K.Y.; Unda, F.; Mansfield, S.D. Sucrose phosphate synthase expression influences poplar phenology (2009), Tree Physiol., 29, 937-946.
[Okamura 2011] Okamura, M.; Aoki, N.; Hirose, T.; Yonekura, M.; Ohto, C.; Ohsugi, R. Tissue specificity and diurnal change in gene expression of the sucrose phosphate synthase gene family in rice (2011), Plant Sci., 181, 159-166.
[But 2013] But, S.Y.; Khmelenina, V.N.; Reshetnikov, A.S.; Trotsenko, Y.A. Bifunctional sucrose phosphate synthase/phosphatase is involved in the sucrose biosynthesis by Methylobacillus flagellatus KT (2013), FEMS Microbiol. Lett., 347, 43-51.
[Taneja 2014] Taneja, D.; Das, N. Molecular cloning, sequence analyses, and expression studies of sucrose-phosphate synthase in the potato (Solanum tuberosum L.) cultivars (2014), Acta Physiol. Plant., 36, 2253-2269.
[Wang 2014] Wang, L.; Cui, N.; Zhao, X.; Fan, H.; Li, T. Accumulation of carbohydrate and regulation of 14-3-3 protein on sucrose phosphate synthase (SPS) activity in two tomato species (2014), J. Integr. Agric., 13, 358-364.
[Lin 2014] Lin, I.W.; Sosso, D.; Chen, L.Q.; Gase, K.; Kim, S.G.; Kessler, D.; Klinkenberg, P.M.; Gorder, M.K.; Hou, B.H.; Qu, X.Q.; Carter, C.J.; Baldwin, I.T.; Frommer, W.B. Nectar secretion requires sucrose phosphate synthases and the sugar transporter SWEET9 (2014), Nature, 508, 546-549.
[Li 2018] Li, X.; Du, J.; Guo, J.; Wang, H.; Ma, S.; Lue, J.; Sui, X.; Zhang, Z. The functions of cucumber sucrose phosphate synthases 4 (CsSPS4) in carbon metabolism and transport in sucrose- and stachyose-transporting plants (2018), J. Plant Physiol., 228, 150-157 .
[Wang 2017] Wang, J.; Du, J.; Mu, X.; Wang, P. Cloning and characterization of the Cerasus humilis sucrose phosphate synthase gene (ChSPS1) (2017), PLoS ONE, 12, e0186650 .